Flavodoxin-1 (fldA, b0684, UniProt P61949)

Organism: Escherichia coli K-12 MG1655
General function: Involved in FMN binding
Specific function: Low-potential electron donor to a number of redox enzymes (Potential). Involved in the reactivation of inactive cob(II)alamin in methionine synthase

Reactions
Adenosine triphosphate + Nitrogen + 6 Reduced flavodoxin + Water <=> Phosphate + ADP + 6 Oxidized flavodoxin + 2 Ammonia
Adenosine triphosphate + Nitrogen + 6 a reduced flavodoxin + Water <=> Phosphate + Adenosine diphosphate + an oxidized flavodoxin + 2 Ammonia + ADP
Coenzyme A + 2 flavodoxin semi oxidized + Pyruvic acid <=> Acetyl-CoA + Carbon dioxide + 2 Flavodoxin reduced + Hydrogen ion
Cytidine triphosphate + 2 Flavodoxin reduced + 2 Hydrogen ion => dCTP + 2 flavodoxin semi oxidized + Water
Adenosine triphosphate + 2 Flavodoxin reduced + 2 Hydrogen ion => dATP + 2 flavodoxin semi oxidized + Water
2 Flavodoxin reduced + Guanosine triphosphate + 2 Hydrogen ion => dGTP + 2 flavodoxin semi oxidized + Water
2 Flavodoxin reduced + 2 Hydrogen ion + Uridine triphosphate => Deoxyuridine triphosphate + 2 flavodoxin semi oxidized + Water
2 flavodoxin semi oxidized + NADPH => 2 Flavodoxin reduced + Hydrogen ion + NADP
2-C-Methyl-D-erythritol-2,4-cyclodiphosphate + 2 Flavodoxin reduced + Hydrogen ion => 2 flavodoxin semi oxidized + 1-Hydroxy-2-methyl-2-butenyl 4-diphosphate + Water

Metabolites
1-Hydroxy-2-methyl-2-butenyl 4-diphosphate; 2-C-Methyl-D-erythritol-2,4-cyclodiphosphate; Acetyl-CoA; Adenosine triphosphate; ADP; Ammonia; Carbon dioxide; Coenzyme A; Cytidine triphosphate; dATP; dCTP; Deoxyuridine triphosphate; dGTP; Guanosine triphosphate; Hydrogen ion; NADP; NADPH; Nitrogen; Phosphate; Pyruvic acid; Uridine triphosphate; Water

Gene Ontology
Function: binding; catalytic activity; electron carrier activity; FMN binding; nucleotide binding; oxidoreductase activity

References
PMID 9278503, PMID 16738553, PMID 9416602, PMID 9730838, PMID 7961651, PMID 1999390, PMID 8905232, PMID 9119004